Dietary lipids on the hepatopancreas transcriptome of Chinese mitten crab (Eriocheir sinensis)
Effects of dietary lipids on the hepatopancreas transcriptome of Chinese mitten crab (Eriocheir sinensis). Banghong Wei, et al. PLoS One. 2017;12(7):e0182087. PMC5533325, F5

. TLR signaling pathway.

Possible Homo sapiens genes, matched automatically to the figure's text: TLR2, RAC1, TOLLIP, TLR6, FADD, TIRAP, LBP, CD14, TAB2, IRAK4, TLR4, TRAF6, CD40, CTSK, TLR9, IRF3, 100187907, TLR3
